Curated chemical-gene interactions, Comparative Toxicogenomics Database
Organism: Homo sapiens

Effects on cell and tissue processes:
- Glyburide inhibits the reaction [the compound results in increased vasoconstriction], in Placenta, Arteries (PMID 16026833)
- the compound results in increased vasoconstriction, in Placenta, Arteries (PMID 16026833)

Compound: U 44069 (MeSH C028429)
